Action Myoclonus-Renal Failure Syndrome
Organism: Homo sapiens
Source: DisGeNet, disease

Members (18):
1. AFG3L2, ATN1, CERS1, CHD2, CLN6, EPM2A, GOSR2, KCNC1, LMNB2, NEU1, NHLRC1, PRDM8, PRNP, SACS, SCARB2, SERPINI1, TBC1D24, TSC1